Organism: Neisseria gonorrhoeae (strain ATCC 700825 / FA 1090)

Sub-pathway: ADP-L-glycero-beta-D-manno-heptose from D-glycero-beta-D-manno-heptose 7-phosphate
Step 4 of 4: ADP-L-glycero-D-manno-heptose-6-epimerase, gene hldD (NGO_0403), UniProt Q5F9J0, EC 5.1.3.20
  ADP-D-glycero-beta-D-manno-heptose = ADP-L-glycero-beta-D-manno-heptose [RHEA:17577]
  Cofactors: NADP(+)
  Evidence for the pathway: by sequence model

Pathway: ADP-L-glycero-beta-D-manno-heptose biosynthesis (nucleotide-sugar biosynthesis) in Neisseria gonorrhoeae (strain ATCC 700825 / FA 1090).
